GRPEL1: pathway-derived functional interactions
Reactome functional interaction network. Organism: Homo sapiens.

- GRPEL1 is acted on by [catalysis] PMPCA, PMPCB.
- GRPEL1 is functionally linked, without direction, to [same complex, shared input] NDUFB8, OTC.
- GRPEL1 is functionally linked, without direction, to [same complex] DNAJC19, HSPA9, PAM16, TIMM17A, TIMM17B, TIMM21, TIMM23, TIMM44, TIMM50.